# Heparin binding growth factor family
Organism: Homo sapiens
Source: HGNC, mainclass

Members (5):
- HDGF, HDGFL1, HDGFL2, HDGFL3, PSIP1